Decrease, circulating testosterone levels leads to Reduction, Plasma 17beta-estradiol concentrations
Key event relationship 3213, AOP-Wiki
Upstream event: Decrease, circulating testosterone levels
Downstream event: Reduction, Plasma 17beta-estradiol concentrations

Part of:
- Androgen receptor agonism leading to reproduction dysfunction （in zebrafish） (AOP 496)